Organism: Homo sapiens

Receptors in cell-cell communication lists:
- ITGB1 (Integrin beta-1): listed by NicheNet v2
- [this ligand] (Protocadherin alpha-1): listed by CellChatDB v2; PCDH signalling; cell-cell contact; PMID 35253643, 32694982

Ligand: PCDHA1
Protein name: Protocadherin alpha-1